Organism: Pseudomonas aeruginosa PAO1
Location: Cytoplasmic Membrane
General function: regulation of nitrogen utilization, cellular response to nitrogen levels, cellular response to antibiotic

Protein: nitrogen regulatory protein P-II 2 (glnK, PA5288)